Pathway figure: PAX5 alterations in B-cell acute lymphoblastic leukemia
Paper: PAX5 alterations in B-cell acute lymphoblastic leukemia. Zhilian Jia, et al. Front Oncol. 2022;12:1023606. PMC9640836, F4
Text mining of the figure suggests these Homo sapiens genes: ZCCHC7, PAX5, ELN, ETV6, JAK2, CDKN2A

Caption: Summary of PAX5 alterations in B-ALL. Deletion is the most common type of PAX5 alteration in B-ALL, but generally considered as a secondary driver event. Focal deletion can lead to the concatenation of PAX5 to its adjacent gene ZCCHC7, a genetic lesion frequently observed in Ph-like and other B-ALL subtypes. PAX5 fusions, iAmp (most commonly targeting exon 2 to 5 (e2-5)), and point mutations are highly enriched in the PAX5alt subtype (). PAX5 fusions and iAmp of e2-5 driven B-ALL harbor biallelic CDKN2A/B loss and RAS or JAK/STAT pathway mutations (, , ). PAX5::JAK2, a signature fusion of the Ph-like subtype, can act as a dual hit for B-ALL without cooperating lesions (). PAX5-mutation-driven cases normally have deletion of the remaining WT allele and total loss of CDKN2A/B. They also frequently acquire mutations in the RAS signaling pathway. PAX5 P80R mutation defines an independently subtype with a distinct GEP ().
